Pathway: fatty acid biosynthesis
Organism: Clostridium perfringens (strain 13 / Type A)

Class: Lipid metabolism

Member: Acyl carrier protein, gene acpP (CPE1719), UniProt Q8XJN7
  Location: Cytoplasm
  Function: Carrier of the growing fatty acid chain in fatty acid biosynthesis.
  Evidence for the pathway: by sequence model
Member: Beta-ketoacyl-[acyl-carrier-protein] synthase III, gene fabH (CPE1068), UniProt Q8XLH3, EC 2.3.1.180
  malonyl-[ACP] + acetyl-CoA + H(+) = 3-oxobutanoyl-[ACP] + CO2 + CoA [RHEA:12080]
  Location: Cytoplasm
  Evidence for the pathway: by sequence model
Member: Trans-2-enoyl-CoA reductase [NADH], gene fabV (CPE2074), UniProt Q8XIP1, EC 1.3.1.44
  a 2,3-saturated acyl-CoA + NAD(+) = a (2E)-enoyl-CoA + NADH + H(+) [RHEA:18177]
  Evidence for the pathway: by sequence model
